MNXR201658: reaction in the MetaNetX namespace

Reaction: diphosphate + fusoxypene C = (2E,6E,10E,14E)-geranylfarnesyl diphosphate
Mass and charge balanced.

The same reaction in each source database:
- Rhea 71987: (2E,6E,10E,14E)-geranylfarnesyl diphosphate = fusoxypene C + diphosphate
